Subunit: PDLIM7
Organism: Homo sapiens

Complexes listed under this subunit:
1. PDLIM7 x2 [PDB; PDB:2q3g]